OptFlux repository model iCyh755: vancomycin resistance I
Organism: an organism that the file does not name
1 reaction and 1 gene.
The model file names no subsystems; reactions are grouped by the subsystem or pathway that their identifiers have in BiGG, VMH, KEGG or MetaCyc, so a group may be only a fragment of its pathway.

- H2O + Ala-Ala → 2 D-Alanine in the cytosol. D-Ala-D-Ala dipeptidase (EC 3.4.13.22, 3.4.17.14), encoded by Cyan8802_1425.